A compound

## Properties
  Formula: C11H19NO6
  Exact mass: 261.1212
  Mol weight: 261.27

## Reactions
  (2R)-2-Hydroxy-2-methylbutanenitrile + UDP-glucose <=> UDP + this compound (R10037, EC 2.4.1.63)
  this compound + H2O <=> (2R)-2-Hydroxy-2-methylbutanenitrile + beta-D-Glucose (R10039, EC 3.2.1.21)

## Pathways
  Cyanoamino acid metabolism (map00460)
  Biosynthesis of secondary metabolites (map01110)

## Classification
  Phytochemical compounds > Amino acid related compounds > Cyanogenic glucosides > Cyanogenic glucosides derived from valine or isoleucine
  Glycosides > O-glycosides > Cyanogenic glycosides

The compound described above: Lotaustralin
KEGG compound C08334

## Cross-references
  CAS: 534-67-8
  PubChem: 10532
  ChEBI: 6542
  KNApSAcK: C00001448
  J-GLOBAL: J412.304B
